E2F1: innate immunity interactions
Curated in InnateDB. Organism: Homo sapiens.

- ADAMTS9 interacts with E2F1 (physical association; ADAMTS9 dna). chromatin immunoprecipitation assay, epithelial cell, breast adenocarcinoma cell line, PMID 21310950
- BAX interacts with E2F1 (physical association; BAX dna). chromatin immunoprecipitation assay, epithelial cell, osteosarcoma cell line, PMID 22480684
- BECN1 interacts with E2F1 (physical association; BECN1 dna). chromatin immunoprecipitation assay, epithelial cell, cervical cancer cell line, PMID 11564866
- BIRC2 interacts with E2F1 (physical association). anti bait coimmunoprecipitation, epithelial cell, cervical cancer cell line, PMID 21653699; affinity chromatography technology, PMID 21653699
- BRCA1 interacts with E2F1 (physical association; BRCA1 dna). chromatin immunoprecipitation assays, epithelial cell, breast adenocarcinoma cell line, PMID 16357170
- CBS interacts with E2F1 (physical association; CBS dna). chromatin immunoprecipitation assay, epithelial cell, breast adenocarcinoma cell line, PMID 21310950
- CCNA2 interacts with E2F1 (physical association; CCNA2 dna). chromatin immunoprecipitation assay, epithelial cell, cervical cancer cell line, PMID 21653699
- CCNE1 interacts with E2F1 (physical association; CCNE1 dna). unspecified method, PMID 8618861; chromatin immunoprecipitation assay, epithelial cell, cervical cancer cell line, PMID 21653699
- CCNE1 physically interacts with E2F1 (physical interaction; CCNE1 dna). chromatin immunoprecipitation assays, kidney cell line, PMID 18687693
- Complex of 3 interactors (physical association). pull down, epithelial cell, cervical cancer cell line, PMID 21653699
- Complex of 3 interactors (physical association; BRCA1 dna). chromatin immunoprecipitation assays, epithelial cell, breast adenocarcinoma cell line, PMID 16357170
- Complex of 3 interactors (physical association; CCNE1 dna). chromatin immunoprecipitation assay, epithelial cell, cervical cancer cell line, PMID 21653699
- Complex of 4 interactors (physical association). anti bait coimmunoprecipitation, epithelial cell, cervical cancer cell line, PMID 20622854; molecular sieving, PMID 20622854
- Complex of 4 interactors (physical association). pull down, epithelial cell, cervical cancer cell line, PMID 21653699
- DDIT3 interacts with E2F1 (physical association). chromatin immunoprecipitation assay, epithelial cell, epidermis, PMID 20971808
- DRAM1 interacts with E2F1 (physical association; DRAM1 dna). chromatin immunoprecipitation assay, epithelial cell, osteosarcoma cell line, PMID 18408756
- E2F1 interacts with BMP2 (physical association; BMP2 dna). chromatin immunoprecipitation assay, epithelial cell, cervical cancer cell line, PMID 24912499
- E2F1 interacts with BMP7 (physical association; BMP7 dna). chromatin immunoprecipitation assay, epithelial cell, breast adenocarcinoma cell line, PMID 21310950
- E2F1 interacts with CDC6 (physical association; CDC6 dna). chromatin immunoprecipitation assay, epithelial cell, osteosarcoma cell line, PMID 28074012
- E2F1 interacts with CDKN1A (physical association). chromatin immunoprecipitation assay, epithelial cell, osteosarcoma cell line, PMID 22480684
- E2F1 interacts with CEBPA (physical association). coimmunoprecipitation, epithelial cell, pancreatic ductal carcinoma cell, PMID 19035457
- E2F1 interacts with CEBPD (physical association). coimmunoprecipitation, lymphocyte, chronic myeloid leukemia cell line, PMID 15674331; affinity chromatography technology, PMID 15674331
- E2F1 interacts with DIRAS3 (physical association; DIRAS3 dna). unspecified method, PMID 16158053; electrophoretic mobility supershift assay, epithelial cell, ovary adenocarcinoma cell line, PMID 16638845; chromatin immunoprecipitation assay, epithelial cell, ovary adenocarcinoma cell line, PMID 16638845
- E2F1 interacts with DUSP6 (physical association; DUSP6 dna). chromatin immunoprecipitation assay, epithelial cell, cervical cancer cell line, PMID 24912499
- E2F1 interacts with E2F3 (physical association; E2F3 dna). chromatin immunoprecipitation assay, epithelial cell, cervical cancer cell line, PMID 24912499
- E2F1 interacts with EZH2 (physical association; EZH2 dna). chromatin immunoprecipitation assay, fibroblast, dermis, PMID 25255445
- E2F1 interacts with FOS (physical association). chromatin immunoprecipitation assay, epithelial cell, embryonic kidney cell line, PMID 25574600
- E2F1 interacts with GADD45B (physical association; GADD45B dna). unspecified method, PMID 17591973; chromatin immunoprecipitation assay, epithelial cell, cervical cancer cell line, PMID 24912499
- E2F1 interacts with H19 (physical association; H19 dna). chromatin immunoprecipitation assay, hepatocyte, hepatoma cell line, PMID 24761865
- E2F1 interacts with HCFC1 (physical association). chromatin immunoprecipitation assay, epithelial cell, cervical cancer cell line, PMID 20622854
- E2F1 interacts with HELLS (physical association; HELLS dna). chromatin immunoprecipitation assay, glioblastoma cell line, PMID 28042322
- E2F1 interacts with L3MBTL1 (physical association). chromatin immunoprecipitation assay, epithelial cell, cervical cancer cell line, PMID 20622854
- E2F1 interacts with MIR203 (physical association; MIR203 dna). chromatin immunoprecipitation assay, esophageal squamous cell carcinoma cell line, PMID 25216463
- E2F1 interacts with MLL5 (physical association; MLL5 dna). chromatin immunoprecipitation assay, epithelial cell, cervical cancer cell line, PMID 24912499
- E2F1 interacts with PHF8 (physical association). chromatin immunoprecipitation assay, epithelial cell, cervical cancer cell line, PMID 20622854
- E2F1 interacts with PITX1 (physical association; PITX1 dna). chromatin immunoprecipitation assay, chondrocyte cell line, PMID 27802335
- E2F1 interacts with RB1 (physical association). anti tag coimmunoprecipitation, PMID 16374512; anti bait coimmunoprecipitation, PMID 17380128; anti tag coimmunoprecipitation, PMID 17380128; coimmunoprecipitation, monocyte, histiocytic lymphoma cell, PMID 15485920; affinity chromatography technology, PMID 18216119; affinity chromatography technology, PMID 15670817; affinity chromatography technology, PMID 11839806; affinity chromatography technology, PMID 15485920; affinity chromatography technology, PMID 16766265; affinity chromatography technology, PMID 12963846; anti bait coimmunoprecipitation, fibroblast, lung fibroblast cell line, PMID 20839231; affinity chromatography technology, PMID 8230483; affinity chromatography technology, PMID 12397079; affinity chromatography technology, PMID 11470869; pull down, PMID 16374512; affinity chromatography technology, PMID 19477924; affinity chromatography technology, PMID 20871633; affinity chromatography technology, PMID 15485814; affinity chromatography technology, PMID 17380128; affinity chromatography technology, PMID 22768064; affinity chromatography technology, PMID 8657117; affinity chromatography technology, PMID 9553123; affinity chromatography technology, PMID 22078878; affinity chromatography technology, PMID 15837424; affinity chromatography technology, PMID 10499802; affinity chromatography technology, PMID 12947005; affinity chromatography technology, PMID 18391203; affinity chromatography technology, PMID 12096339; affinity chromatography technology, PMID 9632788; affinity chromatography technology, PMID 19249677; affinity chromatography technology, PMID 16374512; affinity chromatography technology, PMID 10393912; affinity chromatography technology, PMID 8626527; affinity chromatography technology, PMID 9315635; affinity chromatography technology, PMID 10207050; affinity chromatography technology, PMID 7958924; affinity chromatography technology, PMID 19058874
- E2F1 interacts with RPS3 (physical association; RPS3 dna). chromatin immunoprecipitation array, epithelial cell, cervical cancer cell line, PMID 24852203
- E2F1 interacts with SERPINF1 (physical association; SERPINF1 dna). chromatin immunoprecipitation assay, epithelial cell, cervical cancer cell line, PMID 24912499
- E2F1 interacts with SNX19 (physical association; SNX19 dna). chromatin immunoprecipitation assay, epithelial cell, cervical cancer cell line, PMID 11564866
- E2F1 interacts with TK1 (physical association; TK1 dna). chromatin immunoprecipitation assay, chondrocyte cell line, PMID 27802335
- E2F1 interacts with UBE3A (physical association). anti bait coimmunoprecipitation, epithelial cell, osteosarcoma cell line, PMID 28074012
- E2F1 physically interacts with PHB (physical interaction). coimmunoprecipitation, B cell, Burkitt lymphoma cell line, PMID 10523633; pull down, PMID 10523633; pull down, PMID 14637159
- E2F1 physically interacts with RB1 (physical interaction). pull down, PMID 11713253; coimmunoprecipitation, lymphoblast, Burkitt lymphoma cell line, PMID 10523633; x-ray crystallography, PMID 12598654; coimmunoprecipitation, PMID 8657117; affinity chromatography technology, PMID 9468140; comigration in non denaturing gel electrophoresis, PMID 7739537; affinity chromatography technology, PMID 8255752; two hybrid, PMID 8816798; pull down, PMID 8230483; two hybrid, PMID 9422723; pull down, PMID 7739537; pull down, PMID 8896460; two hybrid, PMID 10869426; phage display, PMID 1638634; affinity chromatography technology, PMID 9632788; two hybrid, PMID 8816797; coimmunoprecipitation, PMID 15619620; affinity chromatography technology, PMID 8346196; affinity chromatography technology, PMID 15837424; two hybrid, PMID 15949438; two hybrid, PMID 11090181; pull down, PMID 8346196; pull down, PMID 16249186; pull down, PMID 16374512; pull down, PMID 9632788; pull down, PMID 9315635; pull down, PMID 12598654; pull down, PMID 8255752; pull down, PMID 9400991; pull down, PMID 7828850; anti bait coimmunoprecipitation, PMID 23472054
- EP300 interacts with E2F1 (physical association; E2F1 dna). chromatin immunoprecipitation assays, T cell, T-lymphocyte cell line, PMID 15286281
- FGFR2 interacts with E2F1 (physical association; FGFR2 dna). chromatin immunoprecipitation assay, epithelial cell, breast adenocarcinoma cell line, PMID 24290378
- LAPTM4B interacts with E2F1 (physical association; LAPTM4B dna). chromatin immunoprecipitation assay, epithelial cell, breast adenocarcinoma cell line, PMID 21310950
- MFAP1 interacts with E2F1 (physical association; MFAP1 dna). chromatin immunoprecipitation assay, epithelial cell, breast adenocarcinoma cell line, PMID 24290378
- PA2G4 interacts with E2F1 (transcriptional regulation; PA2G4 dna). chromatin immunoprecipitation assay, keratinocyte, PMID 21085677
- PDK4 interacts with E2F1 (physical association; PDK4 dna). chromatin immunoprecipitation assay, myofibroblast cell, heart ventricle, PMID 21625432
- PIN1 interacts with E2F1 (physical association). chromatin immunoprecipitation assay, epithelial cell, mammary epithelial cell line, PMID 12101225
- PPARG interacts with E2F1 (physical association; PPARG dna). chromatin immunoprecipitation assay, epithelial cell, epidermis, PMID 20971808
- RASSF1 interacts with E2F1 (physical association; RASSF1 dna). chromatin immunoprecipitation assay, fibroblast, embryonic fibroblast cell line, PMID 20877461
- RB1 interacts with E2F1 (phosphorylation). coimmunoprecipitation, monocyte, histiocytic lymphoma cell, PMID 15485920
- RECQL4 interacts with E2F1 (physical association; RECQL4 dna). chromatin immunoprecipitation assay, epithelial cell, cervical cancer cell line, PMID 21045146
- RELA interacts with E2F1 (physical association). anti bait coimmunoprecipitation, myofibroblast cell, heart ventricle, PMID 21625432
- SETD1A interacts with E2F1 (physical association). chromatin immunoprecipitation assay, epithelial cell, cervical cancer cell line, PMID 20622854
- SKP2 interacts with E2F1 (transcriptional regulation; SKP2 dna). chromatin immunoprecipitation assays, epithelial cell of pancreas, pancreatic adenocarcinoma cell line, PMID 17483325
- SUZ12 interacts with E2F1 (physical association; SUZ12 dna). chromatin immunoprecipitation assay, epithelial cell, cervical cancer cell line, PMID 11564866
- THBS1 interacts with E2F1 (transcriptional regulation; THBS1 dna). chromatin immunoprecipitation assay, epithelial cell, embryonic kidney cell line, PMID 20976175
- TIMELESS interacts with E2F1 (physical association; TIMELESS dna). chromatin immunoprecipitation assay, epithelial cell, breast adenocarcinoma cell line, PMID 21310950
- TP53 interacts with E2F1 (physical association). anti bait coimmunoprecipitation, epithelial cell, osteosarcoma cell line, PMID 22480684
- ULK1 interacts with E2F1 (physical association). chromatin immunoprecipitation assay, epithelial cell, osteosarcoma cell line, PMID 18408756
- ZMYND10 interacts with E2F1 (physical association; ZMYND10 dna). chromatin immunoprecipitation assay, fibroblast, embryonic fibroblast cell line, PMID 20877461